Ibudilast (JP19/INN)
KEGG drug D01385
Also called: Ketas (TN)

Properties
* Formula: C14H18N2O
* Exact mass: 230.1419
* Mol weight: 230.31

Efficacy
* Antiallergic, Bronchodilator, Vasodilator, Phosphodiesterase inhibitor, Leukotriene receptor antagonist

Targets
* PDE3
* PDE4
* CYSLTR1
* PTGIR

Pathways of the targets
* cGMP-PKG signaling pathway (hsa04022)
* cAMP signaling pathway (hsa04024)
* Neuroactive ligand-receptor interaction (hsa04080)
* Vascular smooth muscle contraction (hsa04270)

Class
* Cardiovascular agent
* DG01507  Phosphodiesterase III inhibitor
* Anti-allergic agent
* DG01541  Cysteinyl leukotriene receptor antagonist

Classification
* Anatomical Therapeutic Chemical (ATC) classification > R RESPIRATORY SYSTEM > R03 DRUGS FOR OBSTRUCTIVE AIRWAY DISEASES > R03D OTHER SYSTEMIC DRUGS FOR OBSTRUCTIVE AIRWAY DISEASES > R03DC Leukotriene receptor antagonists > R03DC04 Ibudilast
* Therapeutic category of drugs in Japan > 1  Agents affecting nervous system and sensory organs > 13  Agents affecting sensory organs > 131  Ophthalmic agents > 1319  Others
* Therapeutic category of drugs in Japan > 2  Agents affecting individual organs > 21  Cardiovascular agents > 219  Miscellaneous > 2190  Miscellaneous
* Therapeutic category of drugs in Japan > 4  Agents affecting cellular function > 44  Allergic agents > 449  Miscellaneous > 4490  Miscellaneous
* Drug groups > Cardiovascular agent > DG01507  Phosphodiesterase III inhibitor
* Drug groups > Anti-allergic agent > DG01541  Cysteinyl leukotriene receptor antagonist
* Target-based classification of drugs > G Protein-coupled receptors > Rhodopsin family > Cysteinyl leukotriene > CYSLTR1
* Target-based classification of drugs > G Protein-coupled receptors > Rhodopsin family > Prostacyclin > PTGIR
* Target-based classification of drugs > Enzymes > Hydrolases (EC3) > Phosphodiesterases > PDE3
* Target-based classification of drugs > Enzymes > Hydrolases (EC3) > Phosphodiesterases > PDE4
* Drugs listed in the Japanese Pharmacopoeia > Chemicals

Comment
* Therapeutic category: 1319 2190 4490
* ATC code: R03DC04
* Product: D01385<JP>

Cross-references
* CAS: 50847-11-5
* PubChem: 7848448
* ChEBI: 31684
* PDB-CCD: AVL[PDBj]
* LigandBox: D01385
* NIKKAJI: J22.219D
